Relations of Homo sapiens FAXC in Comparative Toxicogenomics Database, through Pathway Commons

FAXC is affected by Copper [PMID 20971185]; N(alpha)-methyl-L-tryptophan [PMID 31054353]; all-trans-retinoic acid [PMID 23724009]; benzo[a]pyrene [PMID 27901495]; butanal [PMID 26079696]; cisplatin [PMID 27392435]; entinostat [PMID 27188386]; nickel atom [PMID 25583101]; nickel sulfate [PMID 22714537]; panobinostat [PMID 26733615]; pentanal [PMID 26079696]; propionic acid [PMID 31526819]; sunitinib [PMID 31533062]; temozolomide [PMID 31758290]; testosterone [PMID 33359661]; valproic acid [PMID 27188386].